MNXR187152: reaction in the MetaNetX namespace

Reaction: L-1-PHOSPHATIDYL-ETHANOLAMINE + H(+) + lipid A (E. coli) = DIACYLGLYCEROL + lipid A 4'-(2-aminoethyl diphosphate) (E. coli)
Mass and charge balanced.

The same reaction in each source database:
- ModelSEED rxn46910: H+ + Diphosphoryl hexaacyl lipid A + L-1-PHOSPHATIDYL-ETHANOLAMINE = DIACYLGLYCEROL + Lipid-A-4prime-2-aminoethyl-PP
